Reaction: 4a-Hydroxytetrahydrodictyopterin (MNXM166479) + L-tyrosine (MNXM76) = O2 (MNXM735438) + tetrahydrodictyopterin (MNXM740792) + L-phenylalanine (MNXM741664)
Not balanced or not checked.
Compounds:
- 4a-Hydroxytetrahydrodictyopterin (MNXM166479; sabiorkM:29835)
- L-tyrosine (MNXM76; chebi:58315), C9H11NO3, charge 0, SMILES [NH3+][C@@H](CC1=CC=C(O)C=C1)C(=O)[O-]
- O2 (MNXM735438; chebi:15379), O2, charge 0, SMILES O=O
- tetrahydrodictyopterin (MNXM740792; chebi:52447), C9H15N5O3, charge 0, SMILES C[C@@H](O)[C@H](O)C1CNC2=C(N1)C(=O)NC(N)=N2
- L-phenylalanine (MNXM741664; chebi:58095), C9H11NO2, charge 0, SMILES [NH3+][C@@H](CC1=CC=CC=C1)C(=O)[O-]

The same reaction in each source database:
- SABIO-RK: L-Phenylalanine + O2 + Tetrahydrodictyopterin = L-Tyrosine + 4a-Hydroxytetrahydrodictyopterin

Names: phenylalanine 4-monooxygenase
EC numbers: 1.14.16.1 (phenylalanine 4-monooxygenase)
Source identifiers: SABIO-RK 14086
MetaNetX MNXR132613
